The proposed therapeutic strategy to improve the efficacy of PKM targeting therapy in cancer cells in the background of the cellular status of the LKB1-AMPK pathway
Pyruvate kinase M knockdown–induced signaling via AMP-activated protein kinase promotes mitochondrial biogenesis, autophagy, and cancer cell survival. Gopinath Prakasam, et al. J Biol Chem. 2017 Sep 15;292(37):15561-15576. PMC5602412, F9

Schematic representation of the proposed therapeutic strategy to improve the efficacy of PKM targeting therapy in cancer cells in the background of the cellular status of the LKB1-AMPK pathway. A, the effect of the bioenergetic sensor, LKB1-AMPK signaling on cellular metabolic pathways to preserve energy homeostasis. B, the pro-growth metabolic phenotype of tumor cells that lacks or expresses a nonfunctional LKB1 (i.e. somatic mutation, promoter hypermethylation, or exonic deletion) and thus fails to activate the bio-energetic sensor AMPK. C, the therapeutic efficacy of PKM2 or PKM1 silencing in tumor cells that lack LKB1-AMPK signaling pathway to rewire metabolic phenotype and to restore the perturbed ATP level. D, the metabolic phenotype of tumor cells that possess the intact bio-energetic sensors, LKB1-AMPK signaling pathway. E, the mechanistic insight of LKB1-AMPK mediated metabolic rewiring and the restored energy homeostasis that confers treatment resistance against PKM silencing in cancer cells. F, the proposed therapeutic scheme of inducing synthetic lethality in cancer cells by targeting the pro-growth metabolism by silencing PKM isoforms and reducing resistance toward apoptosis by targeting the AMPK pathway.
